Pathway figure: TLR signaling pathways
Paper: Innate Sensing of Viruses by Toll-Like Receptors. Karl W. Boehme, et al. J Virol. 2004 Aug;78(15):7867-7873. PMC446107, FIG. 1
Text mining of the figure suggests these Homo sapiens genes: TLR1, TLR2, TLR6, TLR4, MYD88, TIRAP, MAL, TLR8, TLR9, TLR3, TLR7, IRF3

Caption: Schematic of TLR signaling pathways. TLR2 (in combination with TLR1 or TLR6) and TLR4 utilize MyD88 and TIRAP/MAL as primary adaptors to activate NF-κB and inflammatory cytokine secretion. Also, TLR4 uses TRIF and the TRIF-related adaptor molecule (TRAM) to activate IRF3 and the IFN pathway. TLRs 3, 7, 8, and 9 typically localize to endocytic compartments, where they detect a variety of nucleic acids and activate the IFN pathway. TLR3 utilizes TRIF, but not TRAM, to activate IRF3. TLRs 7, 8, and 9 trigger inflammatory cytokine secretion and the IFN pathway through MyD88. Other than MyD88, the signaling intermediates utilized by TLRs 7, 8, and 9 to activate IFN responses remain undefined.
